RNA-binding protein 20
KEGG ortholog K24052
Symbol: RBM20

## Diseases
  Dilated cardiomyopathy (H00294)

## Functional classification
  KEGG Orthology (KO) > Brite Hierarchies > Protein families: genetic information processing > Spliceosome
  Spliceosome > Complex A > Other components > Complex A specific factors

## Genes in model organisms
  Homo sapiens (human): RBM20
  Mus musculus (house mouse): Rbm20
  Rattus norvegicus (rat): Rbm20
  Danio rerio (zebrafish): rbm20

## References
  Guo W et al. RBM20, a gene for hereditary cardiomyopathy, regulates titin splicing. Nat Med 18:766-73 (2012) doi:10.1038/nm.2693
